MF(ALPHA)1 (SGD:S000006108)
Organism: Saccharomyces cerevisiae S288C
Type: Gene Ontology causal activity model

Annotated activities:
- MF(ALPHA)1 has cupric ion binding [PMID 27476515]
- MF(ALPHA)1 has mating pheromone activity [PMID 6306574]
- MF(ALPHA)1 acts in pheromone response MAPK cascade [PMID 3887136]
Other statements:
- MF(ALPHA)1
- MF(ALPHA)1 (located in extracellular region) [PMID 776628]